Left side:
- 2-glyceryl-prostaglandin H2 [prostaglandin H2 2-glyceryl ester]: CHEBI:85166; formula C23H38O7, charge 0; SMILES CCCCC[C@H](O)/C=C/[C@@H]1[C@@H](C/C=C\CCCC(=O)OC(CO)CO)[C@@H]2C[C@H]1OO2
Right side:
- 2-glyceryl-prostaglandin D2 [prostaglandin D2 2-glyceryl ester]: CHEBI:133979; formula C23H38O7, charge 0; SMILES CCCCC[C@H](O)/C=C/[C@H]1C(=O)C[C@H](O)[C@@H]1C/C=C\CCCC(=O)OC(CO)CO
Reaction SMILES (left to right): CCCCC[C@H](O)/C=C/[C@@H]1[C@@H](C/C=C\CCCC(=O)OC(CO)CO)[C@@H]2C[C@H]1OO2>>CCCCC[C@H](O)/C=C/[C@H]1C(=O)C[C@H](O)[C@@H]1C/C=C\CCCC(=O)OC(CO)CO
Status: approved, chemically balanced.

Enzymes curated in Swiss-Prot (4 proteins, 4 organisms):
- Homo sapiens (Human): HPGDS, Hematopoietic prostaglandin D synthase (O60760; physiological direction left-to-right; experimental; PMID:12244105)
- Gallus gallus (Chicken): HPGDS, Hematopoietic prostaglandin D synthase (O73888; physiological direction left-to-right; by similarity)
- Mus musculus (Mouse): Hpgds, Hematopoietic prostaglandin D synthase (Q9JHF7; physiological direction left-to-right; by similarity)
- Rattus norvegicus (Rat): Hpgds, Hematopoietic prostaglandin D synthase (O35543; physiological direction left-to-right; by similarity)

Literature: PMID:12244105

These participants make up RHEA:51232: 2-glyceryl-prostaglandin H2 = 2-glyceryl-prostaglandin D2
